solute carrier family 66, member 3
KEGG ortholog K23680
Symbol: PQLC3, SLC66A3

Functional classification:
  KEGG Orthology (KO) > Brite Hierarchies > Protein families: signaling and cellular processes > Transporters
  Transporters > Solute carrier family (SLC) > SLC66: Lysosomal lysine-arginine transporter

Genes in model organisms:
  Homo sapiens (human): SLC66A3
  Mus musculus (house mouse): Slc66a3
  Drosophila melanogaster (fruit fly): CG1265
  Rattus norvegicus (rat): Slc66a3
  Danio rerio (zebrafish): slc66a3

Cross-references:
  TC: 2.A.43.3
